Pathway figure: RNA polymerase II transcription complex
Paper: Genomics of the NF-κB signaling pathway: hypothesized role in ovarian cancer. Kristin L. White, et al. Cancer Causes Control. ;22(5):785-801. PMC3119514, F6
Automatic matches of the figure's words to Homo sapiens gene names (unchecked): SP1, TRAF1, ICAM1

Caption: RNA polymerase II transcription complex. Formation of the transcription pre-initiation complex (PIC) begins with the general transcription factor TFII-D, which is composed of the TATA-binding protein TBP and 14 TBP-associated factors (TAFs). The transcription factor, TBP binds to the TATA box in the promoter region and is necessary for completion of the PIC complex. TAF1 and TAF5 appear to be the “organizers” of the complex with TAF1 serving as the scaffold for TAF2, TAF4, TAF5, TAF6, TAF9, TAF11, and TAF12 and branching across two of three lobes in TFII-D. TAF5 binds to TAF1, TAF7, TAF11, TAF12, TAF13, and TBP and contains connections to all three of the TFII-D lobes. Creation of the TFII-D complex recruits TFII-A to bind to both the DNA and TFII-D, stabilizing their interaction. TFII-B binds to TBP and the DNA, serving as a scaffold for RNA polymerase II. TFII-F enters the complex with RNA polymerase II, both of which bind to the TFII-B/TBP complex. After RNA polymerase II is bound, TFII-E and TFII-H enter, completing the PIC and initiating transcription
